D-galactose 6-phosphate degradation in Streptococcus agalactiae serotype III (strain NEM316)

Class: Carbohydrate metabolism

Sub-pathway: D-tagatose 6-phosphate from D-galactose 6-phosphate
Step 1 of 1: Galactose-6-phosphate isomerase subunit LacA 1, gene lacA1 (gbs1336), UniProt Q8E4R5, EC 5.3.1.26
  aldehydo-D-galactose 6-phosphate = keto-D-tagatose 6-phosphate [RHEA:13033]
  Evidence for the pathway: by sequence model
Step 1 of 1: Galactose-6-phosphate isomerase subunit LacA 2, gene lacA2 (gbs1918), UniProt Q8E344, EC 5.3.1.26
  aldehydo-D-galactose 6-phosphate = keto-D-tagatose 6-phosphate [RHEA:13033]
  Evidence for the pathway: by sequence model
Step 1 of 1: Galactose-6-phosphate isomerase subunit LacB 1, gene lacB1 (gbs1335), UniProt Q8E4R6, EC 5.3.1.26
  aldehydo-D-galactose 6-phosphate = keto-D-tagatose 6-phosphate [RHEA:13033]
  Evidence for the pathway: by sequence model
Step 1 of 1: Galactose-6-phosphate isomerase subunit LacB 2, gene lacB2 (gbs1917), UniProt Q8E345, EC 5.3.1.26
  aldehydo-D-galactose 6-phosphate = keto-D-tagatose 6-phosphate [RHEA:13033]
  Evidence for the pathway: by sequence model
